Kinetic measurements of one enzymatic reaction
Streptococcus pyogenes: UDP-N-acetylmuramoyl-L-alanyl-D-glutamate---L-lysine ligase (EC 6.3.2.7), murE (Q9A196).
  forward direction; rate law Michaelis-Menten; recombinant; pH 8, 23 °C; kcat 9 s^-1, concentration(unknown compound) 2e-08 M, Km(ATP) 0.000125 M, concentration(ATP) 4.167e-05 to 0.0025 M
  forward direction; rate law Michaelis-Menten; recombinant; pH 8, 23 °C; Km(L-Lysine) 0.000122 M, concentration(unknown compound) 2e-08 M, concentration(L-Lysine) 4.067e-05 to 0.00244 M, kcat 9 s^-1
  forward direction; rate law Michaelis-Menten; recombinant; pH 8, 23 °C; concentration(UDP-N-acetylmuramoyl-L-alanyl-D-glutamate) 6.83e-06 to 0.00041 M, concentration(unknown compound) 2e-08 M, Km(UDP-N-acetylmuramoyl-L-alanyl-D-glutamate) 2.05e-05 M, kcat 9 s^-1

Reaction: ATP + L-Lysine + UDP-N-acetylmuramoyl-L-alanyl-D-glutamate <-> ADP + Phosphate + UDP-N-acetylmuramoyl-L-alanyl-gamma-D-glutamyl-L-lysine (SABIO-RK)